Adenylosuccinate lyase (purB, b1131, UniProt P0AB89); also called ASL, Adenylosuccinase, ASase

Organism: Escherichia coli K-12 MG1655
EC: 4.3.2.2
General function: Involved in N6-(1,2-dicarboxyethyl)AMP AMP-lyase (fumarate-forming) activity
Specific function: N(6)-(1,2-dicarboxyethyl)AMP = fumarate + AMP

Pathways
Aspartate metabolism (PW000787); purine nucleotides de novo biosynthesis (PW000910); purine nucleotides de novo biosynthesis 1435709748 (PW000960); purine nucleotides de novo biosynthesis 2 (PW002033)

Reactions
SAICAR <=> Fumaric acid + AICAR (R04559)
SAICAR => Fumaric acid + AICAR (R04559)
N(6)-(1,2-dicarboxyethyl)AMP => Fumaric acid + Adenosine monophosphate
SAICAR => AICAR + Fumaric acid
N(6)-(1,2-dicarboxyethyl)AMP + Adenylsuccinic acid => Fumaric acid + Adenosine monophosphate

Metabolites
Adenosine monophosphate; Adenylsuccinic acid; AICAR; Fumaric acid; Phosphoribosyl formamidocarboxamide; SAICAR

Gene Ontology
Function: amidine-lyase activity; carbon-nitrogen lyase activity; catalytic activity; lyase activity; N6-(1,2-dicarboxyethyl)AMP AMP-lyase (fumarate-forming) activity
Process: cellular nitrogen compound metabolic process; IMP biosynthetic process; metabolic process; nitrogen compound metabolic process; nucleobase, nucleoside and nucleotide metabolic process; nucleobase, nucleoside, nucleotide and nucleic acid metabolic process; nucleoside phosphate metabolic process; nucleotide metabolic process; purine nucleoside monophosphate biosynthetic process; purine nucleotide biosynthetic process; purine nucleotide metabolic process; purine ribonucleoside monophosphate biosynthetic process; purine ribonucleotide biosynthetic process

References
PMID 9278503, PMID 16738553, PMID 1729205, PMID 1729240, PMID 8905232, PMID 18723842